EC 1.14.11.69: [histone H3]-trimethyl-L-lysine(36) demethylase

Class: Oxidoreductases (EC 1.-.-.-) > Acting on paired donors, with incorporation or reduction of molecular oxygen. The oxygen incorporated need not be derived from O2 (EC 1.14.-.-) > With 2-oxoglutarate as one donor, and incorporation of one atom each of oxygen into both donors (EC 1.14.11.-)
Reaction catalysed:
- N(6),N(6),N(6)-trimethyl-L-lysyl(36)-[histone H3] + 2 2-oxoglutarate + 2 O2 = N(6)-methyl-L-lysyl(36)-[histone H3] + 2 formaldehyde + 2 succinate + 2 CO2
Rhea reactions: N(6),N(6),N(6)-trimethyl-L-lysyl(36)-[histone H3] + 2 2-oxoglutarate + 2 O2 = N(6)-methyl-L-lysyl(36)-[histone H3] + 2 formaldehyde + 2 succinate + 2 CO2 (RHEA:60236)
Comments:
- Requires iron(II).
- This entry describes a group of enzymes that demethylate N-methylated Lys(36) residues in the tail of the histone protein H3 (H3K36).
- This lysine residue can exist in three methylation states (mono-, di- and trimethylated), but this group of enzymes only act on the the tri- and di-methylated forms.
- The enzymes are dioxygenases and act by hydroxylating the methyl group, forming an unstable hemiaminal that leaves as formaldehyde.
- Since trimethylation of H3K36 enhances transcription, this enzyme acts as a transcription repressor.
- The enzymes that possess this activity often also catalyze the activity of EC 1.14.11.66, cf. EC 1.14.11.27.
Cofactors recorded on its proteins: Fe(2+) (8)

Swiss-Prot proteins (8 in 6 organisms):
- Arabidopsis thaliana (Mouse-ear cress): JMJ30 (Q8RWR1)
- Caenorhabditis elegans: jmjd-2 (Q9U297)
- Drosophila melanogaster (Fruit fly): Kdm4A (Q9V333)
- Homo sapiens (Human): KDM4A (O75164), KDM4C (Q9H3R0)
- Mus musculus (Mouse): Kdm4a (Q8BW72), Kdm4c (Q8VCD7)
- Pongo abelii (Sumatran orangutan) (Pongo pygmaeus abelii): KDM4A (Q5RD88)
